SNCA: innate immunity interactions
Curated in InnateDB. Organism: Homo sapiens.

Complex of 3 interactors (ubiquitination reaction; SIAH1 as enzyme, SNCA as enzyme target, UBE2D2 as enzyme). enzymatic study, PMID 18070888
Complex of 3 interactors (ubiquitination reaction; SIAH2 as enzyme, SNCA as enzyme target, UBE2D2 as enzyme). enzymatic study, PMID 18070888; enzymatic study, PMID 15064394
MAPK1 interacts with SNCA (physical association). anti bait coimmunoprecipitation, ovary cancer cell line, PMID 12121974; affinity chromatography technology, PMID 12121974
MAPK3 interacts with SNCA (physical association). anti bait coimmunoprecipitation, ovary cancer cell line, PMID 12121974; affinity chromatography technology, PMID 12121974
PIN1 physically interacts with SNCA (physical interaction). anti tag coimmunoprecipitation, kidney cell line, PMID 16365047; gst pull down, kidney cell line, PMID 16365047
SNCA interacts with ELK1 (physical association). anti bait coimmunoprecipitation, neuroblastoma cell line, PMID 11279280; affinity chromatography technology, PMID 11279280
SNCA interacts with MAPK8 (physical association). anti bait coimmunoprecipitation, ovary cancer cell line, PMID 12121974; affinity chromatography technology, PMID 12121974
SNCA interacts with Mapk1 (physical association). pull down, PMID 11279280
SNCAIP physically interacts with SNCA (physical interaction). anti tag coimmunoprecipitation, kidney cell line, PMID 16365047; gst pull down, kidney cell line, PMID 16365047; pull down, PMID 19762560; two hybrid, PMID 10319874; pull down, PMID 10319874; two hybrid, PMID 12044636; fluorescent resonance energy transfer, PMID 11331421; two hybrid, PMID 15894486; fluorescence correlation spectroscopy, PMID 19762560; nuclear magnetic resonance, PMID 19762560; cross-linking study, PMID 19762560